teichoic acid poly(glycerol phosphate) polymerase
Rhea reaction RHEA:13565

Enzyme classification: EC 2.7.8.12, teichoic acid poly(glycerol phosphate) polymerase
Equation: 4-O-[(2R)-glycerylphospho]-N-acetyl-beta-D-mannosaminyl-(1->4)-N-acetyl-alpha-D-glucosaminyl di-trans,octa-cis-undecaprenyl diphosphate + n CDP-glycerol = 4-O-{[(2R)-1-glycerylphospho](n)-(2R)-1-glycerylphospho}-N-acetyl-beta-D-mannosaminyl-(1->4)-N-acetyl-alpha-D-glucosaminyl undecaprenyl diphosphate + n CMP + n H(+)
Left side:
- 4-O-[(2R)-glycerylphospho]-N-acetyl-beta-D-mannosaminyl-(1->4)-N-acetyl-alpha-D-glucosaminyl di-trans,octa-cis-undecaprenyl diphosphate [4-O-[(2R)-1-glycerylphosphonato]-N-acetyl-β-D-mannosaminyl-(1→4)-N-acetyl-α-D-glucosaminyl undecaprenyl diphosphate(3−)]: CHEBI:132211; formula C74H122N2O22P3, charge -3; SMILES CC(=O)N[C@H]1[C@@H](OP(=O)([O-])OP(=O)([O-])OC/C=C(/C)CC/C=C(/C)CC/C=C(/C)CC/C=C(/C)CC/C=C(/C)CC/C=C(/C)CC/C=C(/C)CC/C=C(/C)CC/C=C(\C)CC/C=C(\C)CCC=C(C)C)O[C@H](CO)[C@@H](O[C@@H]2O[C@H](CO)[C@@H](OP(=O)([O-])OC[C@H](O)CO)[C@H](O)[C@H]2NC(C)=O)[C@@H]1O
- n x CDP-glycerol [(2R)-CDP-glycerol(2−)]: CHEBI:58311; formula C12H19N3O13P2, charge -2; SMILES Nc1ccn([C@@H]2O[C@H](COP(=O)([O-])OP(=O)([O-])OC[C@H](O)CO)[C@@H](O)[C@H]2O)c(=O)n1
Right side:
- 4-O-{[(2R)-1-glycerylphospho](n)-(2R)-1-glycerylphospho}-N-acetyl-beta-D-mannosaminyl-(1->4)-N-acetyl-alpha-D-glucosaminyl undecaprenyl diphosphate: POLYMER:12597; formula C74H122N2O22P3(C3H6O5P)n, charge (-3)(-1)n; polymer of CHEBI:132224
- n x CMP [cytidine 5'-monophosphate(2−)]: CHEBI:60377; formula C9H12N3O8P, charge -2; SMILES Nc1ccn([C@@H]2O[C@H](COP(=O)([O-])[O-])[C@@H](O)[C@H]2O)c(=O)n1
- n x H(+) [hydron]: CHEBI:15378; formula H, charge 1; SMILES [H+]
Status: approved, chemically balanced.
Gene Ontology function: GO:0047355 CDP-glycerol glycerophosphotransferase activity
Cross-references: MetaCyc TEICHOICSYN4-RXN; KEGG R04042

Enzymes curated in Swiss-Prot (3 proteins, 3 organisms):
- Bacillus spizizenii (strain ATCC 23059 / NRRL B-14472 / W23) (Bacillus subtilis subsp. spizizenii): tarF, Teichoic acid poly(glycerol phosphate) polymerase (Q8RKI5; experimental; PMID:21035733)
- Bacillus subtilis (strain 168): tagF, Teichoic acid poly(glycerol phosphate) polymerase (P13485; experimental; PMID:12637499, PMID:16141206, PMID:18465758, PMID:19520862)
- Staphylococcus epidermidis (strain ATCC 35984 / DSM 28319 / BCRC 17069 / CCUG 31568 / BM 3577 / RP62A): tagF, Teichoic acid poly(glycerol phosphate) polymerase (Q5HLM5; experimental; PMID:20400947)

Literature: PMID:1309530, PMID:12637499, PMID:16141206, PMID:21035733, PMID:18465758, PMID:20400947, PMID:19520862
